Arbutin
Rattus norvegicus, Comparative Toxicogenomics Database, MeSH D001104

Arbutin results in decreased expression of mRNA:
- Cyp17a1, Hsd3b1, Lhcgr, Srd5a1 (PMID 37783241)

Arbutin results in decreased expression of protein:
- Cyp17a1, Hsd3b1, Lhcgr, Srd5a1 (PMID 37783241)

Arbutin results in decreased activity of protein:
- Srd5a1 (PMID 37783241)

Interactions in context:
- Arbutin inhibits the reaction [potassium bromate results in decreased activity of CAT protein] (PMID 36284482)
- Arbutin inhibits the reaction [Isoproterenol results in increased activity of CTSB protein] (PMID 32757845)
- Arbutin inhibits the reaction [Isoproterenol results in increased activity of CTSD protein] (PMID 32757845)
- Arbutin inhibits the reaction [Isoproterenol results in increased activity of GLA protein] (PMID 32757845)
- Arbutin inhibits the reaction [Isoproterenol results in increased activity of GLB1 protein] (PMID 32757845)
- Arbutin inhibits the reaction [Ethanol results in increased expression of GPT protein] (PMID 34346143)
- Arbutin inhibits the reaction [Isoproterenol results in increased activity of GUSB protein] (PMID 32757845)
- Arbutin inhibits the reaction [Ethanol results in decreased expression of HMOX1 mRNA] (PMID 34346143)
- Arbutin inhibits the reaction [Ethanol results in increased expression of IL6 protein] (PMID 34346143)
- Arbutin inhibits the reaction [Ethanol results in decreased expression of NFE2L2 mRNA] (PMID 34346143)
- Arbutin inhibits the reaction [Ethanol results in increased expression of NQO1 mRNA] (PMID 34346143)
- Arbutin inhibits the reaction [Isoproterenol results in decreased activity of OGDH protein] (PMID 32757845)
- Arbutin inhibits the reaction [potassium bromate results in decreased activity of SOD1 protein] (PMID 36284482)
- Arbutin inhibits the reaction [Ethanol results in increased expression of TNF protein] (PMID 34346143)

Effects on cell and tissue processes:
- Arbutin results in decreased androgen metabolic process, in Leydig Cells (PMID 37783241)
- Arbutin inhibits the reaction [Isoproterenol results in increased beta-glucosidase activity], in Heart (PMID 32757845)
- Arbutin inhibits the reaction [[Ethanol affects cellular response to DNA damage stimulus] which results in increased abundance of 8-Hydroxy-2'-Deoxyguanosine], in Liver (PMID 34346143)
- Arbutin inhibits the reaction [[Isoproterenol affects cholesterol metabolic process] which results in decreased abundance of Cholesterol, HDL], in Plasma (PMID 32757845)
- Arbutin inhibits the reaction [[Isoproterenol affects cholesterol metabolic process] which results in increased abundance of Cholesterol], in Heart (PMID 32757845)
- Arbutin inhibits the reaction [[Isoproterenol affects cholesterol metabolic process] which results in increased abundance of Cholesterol], in Liver (PMID 32757845)
- Arbutin inhibits the reaction [[Isoproterenol affects cholesterol metabolic process] which results in increased abundance of Cholesterol, LDL], in Plasma (PMID 32757845)
- Arbutin inhibits the reaction [[Isoproterenol affects cholesterol metabolic process] which results in increased abundance of Cholesterol, VLDL], in Plasma (PMID 32757845)
- Arbutin inhibits the reaction [Isoproterenol results in increased collagen fibril organization], in Heart (PMID 32757845)
- Arbutin inhibits the reaction [[Ethanol affects detection of oxidative stress] which results in increased abundance of 8-Hydroxy-2'-Deoxyguanosine], in Liver (PMID 34346143)
- Arbutin inhibits the reaction [Isoproterenol results in increased DNA catabolic process, endonucleolytic], in Muscle Cells (PMID 32757845)
- Arbutin inhibits the reaction [[Isoproterenol affects fatty acid metabolic process] which results in increased abundance of Fatty Acids, Nonesterified], in Heart (PMID 32757845)
- Arbutin inhibits the reaction [[Isoproterenol affects fatty acid metabolic process] which results in increased abundance of Fatty Acids, Nonesterified], in Liver (PMID 32757845)
- Arbutin inhibits the reaction [Isoproterenol results in decreased isocitrate dehydrogenase [NAD(P)+] activity], in Heart, Mitochondria (PMID 32757845)
- Arbutin inhibits the reaction [[Ethanol affects lipid catabolic process] which results in increased abundance of Lipid Peroxides], in Liver (PMID 34346143)
- Arbutin inhibits the reaction [Isoproterenol results in decreased malate dehydrogenase activity], in Heart, Mitochondria (PMID 32757845)
- Arbutin inhibits the reaction [potassium bromate results in increased membrane lipid catabolic process], in Brain (PMID 36284482)
- [Arbutin results in increased negative regulation of androgen biosynthetic process] which results in increased negative regulation of androgen secretion, in Leydig Cells (PMID 37783241)
- Arbutin inhibits the reaction [[Isoproterenol affects phospholipid metabolic process] which results in decreased abundance of Phospholipids], in Heart (PMID 32757845)
- Arbutin inhibits the reaction [[Isoproterenol affects phospholipid metabolic process] which results in decreased abundance of Phospholipids], in Liver (PMID 32757845)
- Arbutin inhibits the reaction [8-Bromo Cyclic Adenosine Monophosphate results in increased positive regulation of androgen secretion], in Leydig Cells (PMID 37783241)
- Arbutin inhibits the reaction [LHB protein results in increased positive regulation of androgen secretion], in Leydig Cells (PMID 37783241)
- Arbutin inhibits the reaction [Isoproterenol results in decreased succinate dehydrogenase activity], in Heart, Mitochondria (PMID 32757845)
- Arbutin inhibits the reaction [[Isoproterenol affects triglyceride metabolic process] which results in increased abundance of Triglycerides], in Heart (PMID 32757845)
